OptFlux repository model iRR1083: Pyruvate metabolism
Organism: Salmonella enterica subsp. enterica serovar Typhimurium str. LT2
6 reactions and 14 genes.

1. acetate kinase (ACKr), EC 2.7.2.1
   Acetate + ATP <=> Acetyl phosphate + ADP  (cytosol)
   Genes: purT or ackA or tdcD

2. acetyl CoA synthetase (ACS), EC 6.2.1.1
   Acetate + ATP + CoA => Acetyl CoA + AMP + Diphosphate  (cytosol)
   Genes: acs

3. Formate hydrogen lyase (FHL)
   Formate + H => CO2 + H2  (cytosol)
   Genes: fdhF and (hycG and hycF and hycE and hycD and hycC and hycB)

4. D lactate dehydrogenase (LDH_D), EC 1.1.1.28
   D Lactate + NAD+ <=> H + Nicotinamide adenine dinucleotide reduced + Pyruvate  (cytosol)
   Genes: dld or ldhA

5. D lactate dehydrogenase (LDH_D2), EC 1.1.2.4
   D Lactate + Ubiquinone 8 => Pyruvate + Ubiquinol 8  (cytosol)
   Genes: dld

6. 6 pyruvoyltetrahydropterin synthase (PTHPS), EC 4.2.3.12
   2 Amino 4 hydroxy 6 erythro 1 2 3 trihydroxypropyl dihydropteridine triphosphate => 6 Pyruvoyl 5 6 7 8 tetrahydropterin + Inorganic triphosphate  (cytosol)
   Genes: ptpS

Genes: purT, ackA, tdcD, acs, fdhF, hycG, hycF, hycE, hycD, hycC, hycB, dld, ldhA, ptpS